TTLL7: innate immunity interactions
Curated in InnateDB. Organism: Homo sapiens.

- APP physically associates with TTLL7 (physical association). protein array, PMID 21832049